RPL7AP36 (Homo sapiens): relations recorded in Comparative Toxicogenomics Database
Pathway Commons computed the links between genes from records about chemicals. Many just mean that two genes share a chemical or a treatment in the cited papers.

RPL7AP36 has its expression controlled by INS [PMID 28628672].
RPL7AP36 is affected by 3-isobutyl-1-methyl-7H-xanthine [PMID 28628672]; benzo[a]pyrene [PMID 21632981]; bisphenol A [PMID 28628672]; dexamethasone [PMID 28628672]; indometacin [PMID 28628672].